Ortholog: membrane-spanning 4-domains subfamily A member 14
KEGG ortholog K22192
Symbol: MS4A14

[Functional classification]
  KEGG Orthology (KO) > Brite Hierarchies > Protein families: signaling and cellular processes > Transporters
  Transporters > Other transporters > Pores ion channels

[Genes in model organisms]
  Homo sapiens (human): MS4A14
  Mus musculus (house mouse): Ms4a14
  Rattus norvegicus (rat): Ms4a14

[Cross-references]
  TC: 1.A.37.3.1

[References]
  Xu Y et al. cDNA cloning and localization of Sp3111 (also called Ms4a14) in the rat testis. Reproduction 148:81-6 (2014) doi:10.1530/REP-14-0087
